OR5B17 (olfactory receptor, family 5, subfamily B, member 17)
Signalling relations curated in SPIKE. Organism: Homo sapiens.

Member of: Olfactory receptors-F5 (family)